N,N-bis(3,4-dimethoxyphenethyl)-N-methylamine
Danio rerio, Comparative Toxicogenomics Database, MeSH C041094

Interactions in context:
- N,N-bis(3,4-dimethoxyphenethyl)-N-methylamine binds to and results in decreased activity of KCNH2 protein (PMID 14678746)
